MAP3K7 (mitogen-activated protein kinase kinase kinase 7)
Homo sapiens, iPTMnet

Substrates (phosphorylation sites) (8):
- HDAC7 (histone deacetylase 7): S155 (SIGNOR); PMID 16980613
- IKBKB (inhibitor of nuclear factor kappa B kinase subunit beta): S177 (HPRD); S181 (HPRD); S177 (SIGNOR); S181 (SIGNOR); PMID 10022904, 10195894, 10779355, 11460167, 9689078
- KSR1 (kinase suppressor of ras 1): S406 (SIGNOR); PMID 11741534
- MAP3K7 (mitogen-activated protein kinase kinase kinase 7): S192 (HPRD); T184 (HPRD); T187 (HPRD); S192 (neXtProt); T178 (neXtProt); T184 (neXtProt); T187 (neXtProt); S192 (SIGNOR); S192 (UniProt); T184 (UniProt); T187 (UniProt); PMID 10838074, 16845370, 10702308, 18617512, 15590691
- PTPN3 (protein tyrosine phosphatase non-receptor type 3): S359 (SIGNOR); PMID 9341175
- RIPK1 (receptor interacting serine/threonine kinase 1): S320 (UniProt); S333 (UniProt); PMID 18408713
- SMAD3 (SMAD family member 3): S422 (HPRD); S423 (HPRD); S425 (HPRD); PMID 9380693
- TIPE2 (TNF alpha induced protein 8 like 2): S3 (UniProt); PMID 32188758
